5α-reductase inhibition leading to short anogenital distance (AGD) in male (mammalian) offspring
Adverse outcome pathway 305, AOP-Wiki. Short name: 5α-reductase inhibition leading to short AGD
OECD status: Under Review

Abstract:
This AOP links 5α-reductase inhibition (primarily type 2) during fetal life with short anogenital distance (AGD) in male offspring. A short AGD around birth is a marker for feminization of male fetuses and is associated with male reproductive disorders, including reduced fertility in adulthood (Schwartz et al 2019). Although a short AGD is not necessarily ‘adverse’ from a human health perspective, it is considered an ‘adverse outcome’ in OECD test guidelines; AGD measurements are mandatory in specific tests for developmental and reproductive toxicity in chemical risk assessment (TG 443, TG 421/422, TG 414), with measurement guidance provided in OECD guidance documents 43 (OECD, 2008) and 151 (OECD, 2013)
5α-reductase is an enzyme responsible for the conversion of testosterone to DHT in target tissues (Azzouni et al 2012; Davey and Grossmann, 2016). DHT is more potent agonist of the Androgen receptor (AR) than testosterone, so that DHT is necessary for proper masculinization of e.g. male external genitalia. Under normal physiological conditions, testosterone produced mainly by the testes, is converted in peripheral tissues by 5α-reductase into DHT, which in turn binds AR and activates downstream target genes (Davey and Grossmann, 2016). AR signaling is necessary for masculinization of the developing fetus, including differentiation of the levator ani/bulbocavernosus (LABC) muscle complex in males (Keller et al, 1996; OECD, 2009; Robitaille and Langlois, 2020). The LABC complex does not develop in the absence, or low levels of, androgen signaling, as in female fetuses.
A key step of this pathway is the inhibition of 5α-reductase, which converts testosterone into the more potent dihydrotestosterone (DHT) in androgen-sensitive tissues. In the developing perineal region, low or absent DHT levels result in reduced AR activation and downstream signaling, leading to failure in proper masculinization of the perineum and the levator ani-bulbocavernosus (LABC) complex. 5α‑reductase type 2 is the critical isoform for DHT production in the developing perineum, and its inhibition - exemplified by finasteride, a selective type 2 inhibitor - is sufficient to reduce androgen receptor activation and shorten AGD in rats (Schwartz et al 2019).

Events in order:
1. Molecular initiating event: Inhibition, 5α-reductase [molecular level]
2. Key event: Decrease, dihydrotestosterone (DHT) levels [tissue level]
3. Key event: Decrease, androgen receptor activation [tissue level]
4. Key event: Altered, Transcription of genes by the androgen receptor [tissue level]
5. Adverse outcome: anogenital distance (AGD), decreased [tissue level]

Causal links:
- Inhibition, 5α-reductase leads to Decrease, dihydrotestosterone (DHT) levels (adjacent, evidence high, quantitative understanding high)
- Decrease, dihydrotestosterone (DHT) levels leads to Decrease, androgen receptor activation (adjacent, evidence high)
- Decrease, androgen receptor activation leads to Altered, Transcription of genes by the androgen receptor (adjacent, evidence high)
- Decrease, androgen receptor activation leads to anogenital distance (AGD), decreased (non-adjacent, evidence high)
- Altered, Transcription of genes by the androgen receptor leads to anogenital distance (AGD), decreased (non-adjacent, evidence moderate)

Prototypical stressors: Finasteride

Taxa (evidence): human (moderate), rat (high), mouse (moderate), mammals (moderate)
Life stages: Foetal (high)
Sex: Male (high)

Background:
This AOP was developed as part of an AOP network for developmental androgen signalling-inhibition leading to short AGD in male offspring. The other AOPs in this network are AOP 306 (AR antagonism leading to short AGD) and 307 (Decreased testosterone synthesis leading to short AGD).
Androgen signaling is critical for male sex differentiation during fetal life and suboptimal action during critical life stages leads to under-masculinized offspring. Testosterone is a main androgen, but during fetal differentiation, particularly in tissues distant to the testes, the more potent androgen receptor ligand dihydro-testosterone (DHT) is critical. The formation of DHT from testosterone requires the enzyme 5α-reductase, hence the role of both this enzyme and DHT must be considered when assessing overall effects of disrupted androgen signaling on sex differentiation.

Development strategy:
For the AOP network development, the OECD AOP Developer’s Handbook was followed alongside pragmatic approaches (Svingen et al., 2021). Key events (KEs) and key event relationships (KERs) based on canonical knowledge from the ‘upstream anti-androgenic network’ (Draskau et al., 2024) were treated less stringently, while new units adhered to more rigorous systematic literature retrieval methods.
KER-2820, linking KE-1614 (decreased AR activation) with AO-1688 (decreased AGD), was developed using a systematic weight of evidence (WoE) approach (Holmer et al., 2024). From an initial 826 publications, 557 were retained, with 71 selected for data extraction (82 datasets). Ultimately, 25 reliable datasets from in vivo studies on five model compounds (flutamide, procymidone, vinclozolin, finasteride, di-2-ethylhexyl phthalate) provided strong empirical support. Conversely, KER-2127, linking KE-286 (altered AR transcription) with AO-1688, was developed semi-systematically, yielding only two relevant studies due to limited transcriptional data from perineal tissue exposed to anti-androgenic chemicals.
The overall AOP assessments followed the AOP Developer’s Handbook guidelines.

Regulatory relevance (anogenital distance (AGD), decreased):
In regulatory toxicology, the AGD is mandatory inclusions in OECD test guidelines used to test for developmental and reproductive toxicity of chemicals. Guidelines include ‘TG 443 extended one-generation study’, ‘TG 421/422 reproductive toxicity screening studies’ and ‘TG 414 developmental toxicity study’.

Domain of applicability:
The upstream part of the AOP, culminating at KE-286 (altered transcription of genes by the AR), has a broad applicability domain. It is built primarily on mammalian data and includes all life stages and both sexes. It could be extended to cover non-mammalian vertebrates by adding additional relevant knowledge, as previously discussed (Draskau et al, 2024). The overall applicability domain is limited by AO-1688 (decreased AGD). The AGD is strongly influenced by androgen action during critical fetal stages in mammals, with evidence from humans (Murashima et al, 2015; Thankamony et al, 2016), and from numerous gestational exposure studies in rats and mice to anti-androgenic chemicals (Gray et al, 2001; Schwartz et al, 2019a). The male masculinisation programming window occurs at a developmental stage included in the applicability domain of these AOPs and corresponds to around gestational day 16-20 in rats and gestation weeks 8-14 in humans (Welsh et al, 2008). Only males are included in the applicability domain since the male AGD, but not the female AGD, is shortened by decreased androgen action (Schwartz et al, 2019a).

Essentiality of the key events:
The essentiality of each key event (KE) was evaluated, meaning that if an upstream KE is blocked or does not occur, subsequent downstream KEs or the adverse outcome (AO) are prevented or altered. Both direct and indirect evidence of essentiality were assessed according to the OECD developer’s handbook (see Supplementary Table S1, 4imfpttqsh_Supplementary_Table_S1_Essentiality_table_AOPs_305_307_forwiki_R2.pdf), with a summary provided in Table 1.
Table 1: Essentiality assessment of KEs for AOP 305.
Event | Direct evidence | Indirect evidence | Contradictory evidence | Overall essentiality assessment
MIE-1617 | *** | ** | | High
KE-1613 | *** | ** | | High
KE-1614 | *** | *** | | High
KE-286 | | *** | | Moderate

Weight of evidence:
Evidence for anti-androgenicity, by perturbing DHT signaling through the AR, is strong. In this AOP, most KERs are considered highly biologically plausible with strong empirical evidence in support of this assessment, both from human data and animal studies. The overall evidence assessment scores for each KER is summarized in the below Table:
ID | Assessment score | Rationale
KER-1880 | High | It is well established that 5α-reductase converts testosterone to DHT and that decreased 5α-reductase activity leads to decreased DHT levels.
KER-1935 | High | It is well established that DHT activates the AR and that decreased DHT levels leads to decreased AR activation.
KER-2124 | High | It is well established that the AR regulates gene transcription, and that decreased AR activity leads to altered gene transcription.
KER-2820 | High | It is well established that decreased AR activity leads to decreased AGD in male offspring.
KER-2127 | Moderate | It is highly plausible that altered gene transcription in the perineum leads to decreased AGD in male offspring.

Known modulating factors:
Modulating Factor (MF) | Influence or Outcome | KER(s) involved
Genotype | Decreased AR activation with increased number of CAG repeats in the first axon of the AR (Chamberlain et al., 1994; Simanainen et al., 2011; Tut et al., 1997). | Identified in KER-1935 and KER-2124, but also relevant for KER-2127.

Quantitative considerations:
The quantitative understanding of the AOP is limited. A major challenge is that it is difficult to measure upstream and downstream events in the same study since MIE-26 and MIE-1617 are measured in vitro and KE-1614 focus on AR activation in vivo with no methods currently available to measure it.

References:
Azzouni F, Godoy A, Li Y, Mohler J (2012). The 5 alpha-reductase isozyme family: a review of basic biology and their role in human diseases. Adv Urol 2012:530121.
Bhasin S, Cunningham GR, Hayes FJ, Matsumoto AM, Snyder PJ, Swerdloff RS, Montori VM; Task Force, Endocrine Society (2010). Testosterone therapy in men with androgen deficiency syndromes: an Endocrine Society clinical practice guideline. J Clin Endocrinol Metab 95(6):2536-59.
Chamberlain NL, Driver ED, Miesfeld RL (1994). The length and location of CAG trinucleotide repeats in the androgen receptor N-terminal domain affect transactivation function. Nucleic Acids Res 22(15):3181-6.
Davey RA, Grossmann M (2016). Androgen Receptor Structure, Function and Biology: From Bench to Bedside. Clin Biochem Rev 37(1):3-15.
Draskau MK, Rosenmai AK, Bouftas N, Johansson HKL, Panagiotou EM, Holmer ML, Elmelund E, Zilliacus J, Beronius A, Damdimopolou P, van Duursen M, Svingen T (2024). AOP Report: An Upstream Network for Reduced Androgen Signaling Leading to Altered Gene Expression of Androgen Receptor-Responsive Genes in Target Tissues. Environ Toxicol Chem In Press (doi: 10.1002/etc.5972).
Gray LE, Ostby J, Furr J, Wolf CJ, Lambright C, Parks L, Veeramachaneni DN, Wilson V, Price M, Hotchkiss A, Orlando E, Guillette L (2001). Effects of environmental antiandrogens on reproductive development in experimental animals. Hum Reprod Update 7(3):248-64.
Holmer ML, Zilliacus J, Draskau MK, Hlisníková H, Beronius A, Svingen T (2024). Methodology for developing data-rich Key Event Relationships for Adverse Outcome Pathways exemplified by linking decreased androgen receptor activity with decreased anogenital distance. Reprod Toxicol 128:108662.
Keller ET, Ershler WB, Chang C (1996). The androgen receptor: a mediator of diverse responses. Front Biosci 1:d59-71.
Murashima A, Kishigami S, Thomson A, Yamada G (2015). Androgens and mammalian male reproductive tract development. Biochim Biophys Acta 1849(2):163-70.
OECD (2008), Guidance Document on Mammalian Reproductive Toxicity Testing and Assessment, OECD Series on Testing and Assessment, No. 43, OECD Publishing, Paris.
OECD (2009), Test No. 441: Hershberger Bioassay in Rats: A Short-term Screening Assay for (Anti)Androgenic Properties, OECD Guidelines for the Testing of Chemicals, Section 4, OECD Publishing, Paris, https://doi.org/10.1787/9789264076334-en.
OECD (2013), Guidance document in support of the test guideline on the extended one generation reproductive toxicity study no. 151.
Robitaille J, Langlois VS (2020). Consequences of steroid-5α-reductase deficiency and inhibition in vertebrates. Gen Comp Endocrinol 290:113400.
Schwartz CL, Christiansen S, Vinggaard AM, Axelstad M, Hass U, Svingen T (2019). Anogenital distance as a toxicological or clinical marker for fetal androgen action and risk for reproductive disorders. Arch Toxicol 93(2):253-272.
Simanainen U, Brogley M, Gao YR, Jimenez M, Harwood DT, Handelsman DJ, Robins DM (2011). Length of the human androgen receptor glutamine tract determines androgen sensitivity in vivo. Mol Cell Endocrinol 342(1-2):81-6.
Supakar PC, Song CS, Jung MH, Slomczynska MA, Kim JM, Vellanoweth RL, Chatterjee B, Roy AK (1993). A novel regulatory element associated with age-dependent expression of the rat androgen receptor gene. J Biol Chem 268(35):26400-8.
Svingen T, Villeneuve DL, Knapen D, Panagiotou EM, Draskau MK, Damdimopoulou P, O'Brien JM (2021). A Pragmatic Approach to Adverse Outcome Pathway Development and Evaluation. Toxicol Sci 184(2):183-190.
Thankamony A, Pasterski V, Ong KK, Acerini CL, Hughes IA (2016). Anogenital distance as a marker of androgen exposure in humans. Andrology 4(4):616-25.
Tut TG, Ghadessy FJ, Trifiro MA, Pinsky L, Yong EL (1997). Long polyglutamine tracts in the androgen receptor are associated with reduced trans-activation, impaired sperm production, and male infertility. J Clin Endocrinol Metab 82(11):3777-82.
Welsh M, Saunders PT, Fisken M, Scott HM, Hutchison GR, Smith LB, Sharpe RM (2008). Identification in rats of a programming window for reproductive tract masculinization, disruption of which leads to hypospadias and cryptorchidism. J Clin Invest 118(4):1479-90.
Wu D, Lin G, Gore AC (2009). Age-related changes in hypothalamic androgen receptor and estrogen receptor alpha in male rats. J Comp Neurol 512(5):688-701.